Complex: SMAD2-SMAD3-SMAD4 complex
Organism: Mus musculus
Complex Portal accession: CPX-10
Also called: SMAD2/SMAD3/SMAD4 transcription factor complex
Assembly: Heterotrimer

A transcription factor complex which binds to the promoters of target genes and recruits co-activators and histone acetyltransferases, such as p300, CBP and P300/CBP-associated factor, facilitating transcription. In response to TGF-beta/activin-family protein binding, TGF-beta type II receptors phosphorylate TGF-beta type I receptors (ALK4, 5 and 7) which in turn phosphorylates SMAD2 on two Ser-465 and Ser-467. and Smad3 on Ser-423 and Ser-425. This enables binding to SMAD4 to form heteromeric Smad complexes that enter the nucleus to initiate gene transcription. Because of their relatively low DNA-binding affinity, Smad complexes interact with a wide variety of DNA-binding proteins. Crosstalk with other signaling pathways and interaction with other DNA-binding cofactors define the specific binding patterns of Smads; in addition, interaction with coactivators/corepressors modulates their transcriptional activity.

Properties: Preferential formation of the regulatory R-Smad/SMAD4 heterotrimer over the R-Smad homotrimer is largely enthalpy driven, contributed by the unique presence of strong electrostatic interactions within the heterotrimeric interfaces. These electrostatic interactions exist only in the heterotrimer due to specific charged residues in the SMAD4 subunit, Asp-493 and Arg-378, mediating complementary electrostatic interactions with the neighboring R-Smad subunits.

Gene Ontology: regulation of DNA-templated transcription (GO:0006355); transforming growth factor beta receptor signaling pathway (GO:0007179); activin receptor signaling pathway (GO:0032924); heteromeric SMAD protein complex (GO:0071144); double-stranded DNA binding (GO:0003690); DNA-binding transcription factor activity (GO:0003700)

Components:
Smad4 (SMAD family member 4, UniProt P97471), 1 copy
Smad2 (SMAD family member 2, UniProt Q62432), 1 copy
Smad3 (SMAD family member 3, UniProt Q8BUN5), 1 copy

Evidence: biological system reconstruction evidence based on inference from background scientific knowledge used in manual assertion (ECO:0005547)
References: PMID 35359452, PMID 16322555